EC 1.13.12.21: tetracenomycin-F1 monooxygenase (BRENDA)
Reaction: tetracenomycin F1 + O2 = tetracenomycin D3 + H2O
Class: Oxidoreductases > Acting on single donors with incorporation of molecular oxygen (oxygenases) > With incorporation of one atom of oxygen (internal monooxygenases or internal mixed-function oxidases)
Synonyms: TcmF1 monooxygenase, TmcH
BRENDA pathways: elloramycin biosynthesis
KEGG pathways: Biosynthesis of secondary metabolites; Biosynthesis of type II polyketide products
MetaCyc pathways: elloramycin biosynthesis; tetracenomycin C biosynthesis

Protein:
- Streptomyces glaucescens [Shen 1993, Summers 1993]

Natural substrates and products:
- tetracenomycin F1 + O2 -> tetracenomycin D3 + H2O (the enzyme is involved in the biosynthesis of tetracenomycin C); Streptomyces glaucescens [Shen 1993]

Substrates and products:
- tetracenomycin F1 + O2 -> tetracenomycin D3 + H2O (i.e. 3,8,10,12-tetrahydroxy-1-methyl-6,11-dioxo-6,11-dihydrotetracene-2-carboxylate = 6,11-dihydro-3,8,10,12-tetrahydroxy-1-methyl-6,11-dioxo-2-naphthacenecarboxylic acid; product: i.e. 3,8,10,12-tetrahydroxy-1-methyl-11-oxo-6,11-dihydro-2-tetracenecarboxylate, i.e. 6,11-dihydro-3,8,10,12-tetrahydroxy-1-methyl-11-oxo-2-naphthacenecarboxylic acid); Streptomyces glaucescens [Shen 1993]

Cofactors:
- does not possess a prosthetic group such as flavin or heme; Streptomyces glaucescens [Shen 1993]

Metals and ions:
- does not use a metal ion; Streptomyces glaucescens [Shen 1993]

Inhibitors (-):
- CuCl2 (31% loss of activity); Streptomyces glaucescens [Shen 1993]
- diethyl dicarbonate; Streptomyces glaucescens [Shen 1993]
- N-ethylmaleimide (0.025 mM, complete inhibition); Streptomyces glaucescens [Shen 1993]
- p-chloromercuribenzoate (0.025 mM, complete inhibition); Streptomyces glaucescens [Shen 1993]

KM:
- 0.00747 mM for tetracenomycin F1 (pH 7.5, 30°C); Streptomyces glaucescens [Shen 1993]

Specific activity:
- 0.599 µmol/min/mg (pH 7.5, 30°C); Streptomyces glaucescens [Shen 1993]

Function:
- physiological function (the enzyme is involved in the biosynthesis of tetracenomycin C); Streptomyces glaucescens [Shen 1993]

Subunits:
- trimer (3 * 12500, SDS-PAGE); Streptomyces glaucescens [Shen 1993]

Molecular weight:
- 12500 Da (3 * 12500, SDS-PAGE); Streptomyces glaucescens [Shen 1993]
- 37500 Da (gel filtration); Streptomyces glaucescens [Shen 1993]

pH optimum:
- 7.5; Streptomyces glaucescens [Shen 1993]

pH range:
- 7-8 (pH 7.0: about 40% of maximal activity, pH 8.0: about 85% of maximal activity); Streptomyces glaucescens [Shen 1993]

Names used:
- TcmF1 monooxygenase; Streptomyces glaucescens [Shen 1993]
- TmcH; Streptomyces glaucescens [Summers 1993]

References:
[Shen 1993] Shen, B.; Hutchinson, C.R. Tetracenomycin F1 monooxygenase: oxidation of a naphthacenone to a naphthacenequinone in the biosynthesis of tetracenomycin C in Streptomyces glaucescens (1993), Biochemistry, 32, 6656-6663.
[Summers 1993] Summers, R.G.; Wendt-Pienkowski, E.; Motamedi, H.; Hutchinson, C.R. The tcmVI region of the tetracenomycin C biosynthetic gene cluster of Streptomyces glaucescens encodes the tetracenomycin F1 monooxygenase, tetracenomycin F2 cyclase, and, most likely, a second cyclase (1993), J. Bacteriol., 175, 7571-7580.